eIF4F complex
KEGG module M00428
Type: Structural complex Pathway ko03013 Brite ko03012 Reference module
This entry has been withdrawn from the current release.

Required orthologs, block by block
1) complex of translation initiation factor 4E (EIF4E, K03259) + translation initiation factor 4G (EIF4G, K03260) + translation initiation factor 4A (EIF4A, K03257) Genes: human EIF4E, EIF4E1B, EIF4E2, EIF4G1, EIF4G2, EIF4G3, EIF4A1, EIF4A2; budding yeast CDC33, TIF4632, TIF4631, TIF2, TIF1; Arabidopsis AT1G29550, eIF4E3, EIF4E, NCBP, LSP1, eIFiso4G2, EIF4G, eIFiso4G1, AT1G54270, AT1G72730, EIF4A1.

Logical definition
K03259+K03260+K03257
